A KEGG ortholog group

## Diseases
* Speech-language disorder 1 (H00902)

## Functional classification
* KEGG Orthology (KO) > Brite Hierarchies > Protein families: genetic information processing > Transcription factors
* Transcription factors > Eukaryotic type > Helix-turn-helix > Fork head/winged helix other regulators

This ortholog is forkhead box protein P2/4.
KEGG ortholog K09409
Symbol: FOXP2_4

## Genes in model organisms
* Homo sapiens (human): FOXP4, FOXP2
* Mus musculus (house mouse): Foxp2, Foxp4
* Drosophila melanogaster (fruit fly): FoxP
* Caenorhabditis elegans (nematode): fkh-7
* Rattus norvegicus (rat): Foxp4, Foxp2
* Danio rerio (zebrafish): foxp2, foxp4

## References
* Lai CS et al. A forkhead-domain gene is mutated in a severe speech and language disorder. Nature 413:519-23 (2001) doi:10.1038/35097076
* Lu MM et al. Foxp4: a novel member of the Foxp subfamily of winged-helix genes co-expressed with Foxp1 and Foxp2 in pulmonary and gut tissues. Mech Dev 119 Suppl 1:S197-202 (2002) doi:10.1016/S0925-4773(03)00116-3
